Type: protein
Organism: Homo sapiens

Targets:
- [this protein] down-regulates MEF2A by binding. PMID 11062529
- [this protein] down-regulates MEF2C by binding. PMID 11062529
- [this protein] down-regulates MEF2D by binding. PMID 11062529
- [this protein] down-regulates RUNX2 by deacetylation. PMID 16613856, PMID 22298955
- [this protein] down-regulates the activity of RUNX2 by deacetylation. PMID 16613856

Regulator: HDAC5
Identifier: Q9UQL6
Protein name: Histone deacetylase 5